Organism: Homo sapiens
Source: PhosphoSitePlus regulatory sites

Modified sites with a known effect (1):
- K129 acetylation: KDMEIIAkEEQRKAW | function: molecular association, regulation; enzymatic activity, induced | protein binding: ataxin-7L3 (induced); GCN5 (induced) | PMID 23382074

Protein: USP22 (ubiquitin specific peptidase 22)
Protein type: Cell cycle regulation; DEUBIQUITINASE; EC 3.4.19.12; Nuclear receptor co-regulator; Protease; Transcription, coactivator/corepressor; Ubiquitin conjugating system; Ubiquitin-specific protease
UniProt: Q9UPT9
